BioModels MODEL9087474843: Hayer2005_AMPAR_CaMKII_weak_coupling (part 5 of 7)

Publication: PMID 16110334

206. PKA_slash_PKA_minus_active_slash_PKA_sbo_2_sbc__1: AMPAR_memb_slash_A_B [geometry_sbo_1_sbc_] + PKA_slash_PKA_minus_active [geometry] <=> PKA_slash_PKA_minus_active_slash_PKA_sbo_2_sbc__slash_PKA_sbo_2_sbc__cplx [geometry]
   rate = k1 * AMPAR_memb_slash_A_B * PKA_slash_PKA_minus_active - k2 * PKA_slash_PKA_minus_active_slash_PKA_sbo_2_sbc__slash_PKA_sbo_2_sbc__cplx
   with k1 = 3.99989e-17 litre^2 10^-6 mole^-1 second^-1, k2 = 2.16e-15 litre second^-1
207. PKA_slash_PKA_minus_active_slash_PKA_sbo_2_sbc__2: PKA_slash_PKA_minus_active_slash_PKA_sbo_2_sbc__slash_PKA_sbo_2_sbc__cplx [geometry] => AMPAR_memb_slash_A845_star__B [geometry_sbo_1_sbc_] + PKA_slash_PKA_minus_active [geometry]
   rate = k3 * PKA_slash_PKA_minus_active_slash_PKA_sbo_2_sbc__slash_PKA_sbo_2_sbc__cplx
   with k3 = 5.4e-16 litre second^-1
208. PKA_slash_PKA_minus_active_slash_PKA_sbo_3_sbc__1: AMPAR_memb_slash_A_B [geometry_sbo_1_sbc_] + PKA_slash_PKA_minus_active [geometry] <=> PKA_slash_PKA_minus_active_slash_PKA_sbo_3_sbc__slash_PKA_sbo_3_sbc__cplx [geometry]
   rate = k1 * AMPAR_memb_slash_A_B * PKA_slash_PKA_minus_active - k2 * PKA_slash_PKA_minus_active_slash_PKA_sbo_3_sbc__slash_PKA_sbo_3_sbc__cplx
   with k1 = 3.99989e-17 litre^2 10^-6 mole^-1 second^-1, k2 = 2.16e-15 litre second^-1
209. PKA_slash_PKA_minus_active_slash_PKA_sbo_3_sbc__2: PKA_slash_PKA_minus_active_slash_PKA_sbo_3_sbc__slash_PKA_sbo_3_sbc__cplx [geometry] => AMPAR_memb_slash_A_B845_star_ [geometry_sbo_1_sbc_] + PKA_slash_PKA_minus_active [geometry]
   rate = k3 * PKA_slash_PKA_minus_active_slash_PKA_sbo_3_sbc__slash_PKA_sbo_3_sbc__cplx
   with k3 = 5.4e-16 litre second^-1
210. PKA_slash_PKA_minus_active_slash_PKA_sbo_4_sbc__1: AMPAR_memb_slash_A831_star__B845_star_ [geometry_sbo_1_sbc_] + PKA_slash_PKA_minus_active [geometry] <=> PKA_slash_PKA_minus_active_slash_PKA_sbo_4_sbc__slash_PKA_sbo_4_sbc__cplx [geometry]
   rate = k1 * AMPAR_memb_slash_A831_star__B845_star_ * PKA_slash_PKA_minus_active - k2 * PKA_slash_PKA_minus_active_slash_PKA_sbo_4_sbc__slash_PKA_sbo_4_sbc__cplx
   with k1 = 3.99989e-17 litre^2 10^-6 mole^-1 second^-1, k2 = 2.16e-15 litre second^-1
211. PKA_slash_PKA_minus_active_slash_PKA_sbo_4_sbc__2: PKA_slash_PKA_minus_active_slash_PKA_sbo_4_sbc__slash_PKA_sbo_4_sbc__cplx [geometry] => AMPAR_memb_slash_A831_star_845_star__B845_star_ [geometry_sbo_1_sbc_] + PKA_slash_PKA_minus_active [geometry]
   rate = k3 * PKA_slash_PKA_minus_active_slash_PKA_sbo_4_sbc__slash_PKA_sbo_4_sbc__cplx
   with k3 = 5.4e-16 litre second^-1
212. PKA_slash_PKA_minus_active_slash_PKA_sbo_5_sbc__1: AMPAR_memb_slash_A831_star_845_star__B [geometry_sbo_1_sbc_] + PKA_slash_PKA_minus_active [geometry] <=> PKA_slash_PKA_minus_active_slash_PKA_sbo_5_sbc__slash_PKA_sbo_5_sbc__cplx [geometry]
   rate = k1 * AMPAR_memb_slash_A831_star_845_star__B * PKA_slash_PKA_minus_active - k2 * PKA_slash_PKA_minus_active_slash_PKA_sbo_5_sbc__slash_PKA_sbo_5_sbc__cplx
   with k1 = 3.99989e-17 litre^2 10^-6 mole^-1 second^-1, k2 = 2.16e-15 litre second^-1
213. PKA_slash_PKA_minus_active_slash_PKA_sbo_5_sbc__2: PKA_slash_PKA_minus_active_slash_PKA_sbo_5_sbc__slash_PKA_sbo_5_sbc__cplx [geometry] => AMPAR_memb_slash_A831_star_845_star__B845_star_ [geometry_sbo_1_sbc_] + PKA_slash_PKA_minus_active [geometry]
   rate = k3 * PKA_slash_PKA_minus_active_slash_PKA_sbo_5_sbc__slash_PKA_sbo_5_sbc__cplx
   with k3 = 5.4e-16 litre second^-1
214. PKA_slash_PKA_minus_active_slash_PKA_sbo_6_sbc__1: AMPAR_memb_slash_A831_star__B [geometry_sbo_1_sbc_] + PKA_slash_PKA_minus_active [geometry] <=> PKA_slash_PKA_minus_active_slash_PKA_sbo_6_sbc__slash_PKA_sbo_6_sbc__cplx [geometry]
   rate = k1 * AMPAR_memb_slash_A831_star__B * PKA_slash_PKA_minus_active - k2 * PKA_slash_PKA_minus_active_slash_PKA_sbo_6_sbc__slash_PKA_sbo_6_sbc__cplx
   with k1 = 3.99989e-17 litre^2 10^-6 mole^-1 second^-1, k2 = 2.16e-15 litre second^-1
215. PKA_slash_PKA_minus_active_slash_PKA_sbo_6_sbc__2: PKA_slash_PKA_minus_active_slash_PKA_sbo_6_sbc__slash_PKA_sbo_6_sbc__cplx [geometry] => AMPAR_memb_slash_A831_star__B845_star_ [geometry_sbo_1_sbc_] + PKA_slash_PKA_minus_active [geometry]
   rate = k3 * PKA_slash_PKA_minus_active_slash_PKA_sbo_6_sbc__slash_PKA_sbo_6_sbc__cplx
   with k3 = 5.4e-16 litre second^-1
216. PKA_slash_PKA_minus_active_slash_PKA_sbo_7_sbc__1: AMPAR_memb_slash_A831_star__B [geometry_sbo_1_sbc_] + PKA_slash_PKA_minus_active [geometry] <=> PKA_slash_PKA_minus_active_slash_PKA_sbo_7_sbc__slash_PKA_sbo_7_sbc__cplx [geometry]
   rate = k1 * AMPAR_memb_slash_A831_star__B * PKA_slash_PKA_minus_active - k2 * PKA_slash_PKA_minus_active_slash_PKA_sbo_7_sbc__slash_PKA_sbo_7_sbc__cplx
   with k1 = 3.99989e-17 litre^2 10^-6 mole^-1 second^-1, k2 = 2.16e-15 litre second^-1
217. PKA_slash_PKA_minus_active_slash_PKA_sbo_7_sbc__2: PKA_slash_PKA_minus_active_slash_PKA_sbo_7_sbc__slash_PKA_sbo_7_sbc__cplx [geometry] => AMPAR_memb_slash_A831_star_845_star__B [geometry_sbo_1_sbc_] + PKA_slash_PKA_minus_active [geometry]
   rate = k3 * PKA_slash_PKA_minus_active_slash_PKA_sbo_7_sbc__slash_PKA_sbo_7_sbc__cplx
   with k3 = 5.4e-16 litre second^-1
218. PKA_slash_PKA_minus_active_slash_PKA_sbo_8_sbc__1: AMPAR_memb_slash_A_B831_star_845_star_ [geometry_sbo_1_sbc_] + PKA_slash_PKA_minus_active [geometry] <=> PKA_slash_PKA_minus_active_slash_PKA_sbo_8_sbc__slash_PKA_sbo_8_sbc__cplx [geometry]
   rate = k1 * AMPAR_memb_slash_A_B831_star_845_star_ * PKA_slash_PKA_minus_active - k2 * PKA_slash_PKA_minus_active_slash_PKA_sbo_8_sbc__slash_PKA_sbo_8_sbc__cplx
   with k1 = 3.99989e-17 litre^2 10^-6 mole^-1 second^-1, k2 = 2.16e-15 litre second^-1
219. PKA_slash_PKA_minus_active_slash_PKA_sbo_8_sbc__2: PKA_slash_PKA_minus_active_slash_PKA_sbo_8_sbc__slash_PKA_sbo_8_sbc__cplx [geometry] => AMPAR_memb_slash_A845_star__B831_star_845_star_ [geometry_sbo_1_sbc_] + PKA_slash_PKA_minus_active [geometry]
   rate = k3 * PKA_slash_PKA_minus_active_slash_PKA_sbo_8_sbc__slash_PKA_sbo_8_sbc__cplx
   with k3 = 5.4e-16 litre second^-1
220. PKA_slash_PKA_minus_active_slash_PKA_sbo_9_sbc__1: AMPAR_memb_slash_A845_star__B831_star_ [geometry_sbo_1_sbc_] + PKA_slash_PKA_minus_active [geometry] <=> PKA_slash_PKA_minus_active_slash_PKA_sbo_9_sbc__slash_PKA_sbo_9_sbc__cplx [geometry]
   rate = k1 * AMPAR_memb_slash_A845_star__B831_star_ * PKA_slash_PKA_minus_active - k2 * PKA_slash_PKA_minus_active_slash_PKA_sbo_9_sbc__slash_PKA_sbo_9_sbc__cplx
   with k1 = 3.99989e-17 litre^2 10^-6 mole^-1 second^-1, k2 = 2.16e-15 litre second^-1
221. PKA_slash_PKA_minus_active_slash_PKA_sbo_9_sbc__2: PKA_slash_PKA_minus_active_slash_PKA_sbo_9_sbc__slash_PKA_sbo_9_sbc__cplx [geometry] => AMPAR_memb_slash_A845_star__B831_star_845_star_ [geometry_sbo_1_sbc_] + PKA_slash_PKA_minus_active [geometry]
   rate = k3 * PKA_slash_PKA_minus_active_slash_PKA_sbo_9_sbc__slash_PKA_sbo_9_sbc__cplx
   with k3 = 5.4e-16 litre second^-1
222. PKA_slash_PKA_minus_active_slash_PKA_sbo_10_sbc__1: AMPAR_memb_slash_A_B831_star_ [geometry_sbo_1_sbc_] + PKA_slash_PKA_minus_active [geometry] <=> PKA_slash_PKA_minus_active_slash_PKA_sbo_10_sbc__slash_PKA_sbo_10_sbc__cplx [geometry]
   rate = k1 * AMPAR_memb_slash_A_B831_star_ * PKA_slash_PKA_minus_active - k2 * PKA_slash_PKA_minus_active_slash_PKA_sbo_10_sbc__slash_PKA_sbo_10_sbc__cplx
   with k1 = 3.99989e-17 litre^2 10^-6 mole^-1 second^-1, k2 = 2.16e-15 litre second^-1
223. PKA_slash_PKA_minus_active_slash_PKA_sbo_10_sbc__2: PKA_slash_PKA_minus_active_slash_PKA_sbo_10_sbc__slash_PKA_sbo_10_sbc__cplx [geometry] => AMPAR_memb_slash_A_B831_star_845_star_ [geometry_sbo_1_sbc_] + PKA_slash_PKA_minus_active [geometry]
   rate = k3 * PKA_slash_PKA_minus_active_slash_PKA_sbo_10_sbc__slash_PKA_sbo_10_sbc__cplx
   with k3 = 5.4e-16 litre second^-1
224. PKA_slash_PKA_minus_active_slash_PKA_sbo_11_sbc__1: AMPAR_memb_slash_A_B831_star_ [geometry_sbo_1_sbc_] + PKA_slash_PKA_minus_active [geometry] <=> PKA_slash_PKA_minus_active_slash_PKA_sbo_11_sbc__slash_PKA_sbo_11_sbc__cplx [geometry]
   rate = k1 * AMPAR_memb_slash_A_B831_star_ * PKA_slash_PKA_minus_active - k2 * PKA_slash_PKA_minus_active_slash_PKA_sbo_11_sbc__slash_PKA_sbo_11_sbc__cplx
   with k1 = 3.99989e-17 litre^2 10^-6 mole^-1 second^-1, k2 = 2.16e-15 litre second^-1
225. PKA_slash_PKA_minus_active_slash_PKA_sbo_11_sbc__2: PKA_slash_PKA_minus_active_slash_PKA_sbo_11_sbc__slash_PKA_sbo_11_sbc__cplx [geometry] => AMPAR_memb_slash_A845_star__B831_star_ [geometry_sbo_1_sbc_] + PKA_slash_PKA_minus_active [geometry]
   rate = k3 * PKA_slash_PKA_minus_active_slash_PKA_sbo_11_sbc__slash_PKA_sbo_11_sbc__cplx
   with k3 = 5.4e-16 litre second^-1
226. PKA_slash_PKA_minus_active_slash_PKA_sbo_12_sbc__1: AMPAR_memb_slash_A831_star__B831_star_845_star_ [geometry_sbo_1_sbc_] + PKA_slash_PKA_minus_active [geometry] <=> PKA_slash_PKA_minus_active_slash_PKA_sbo_12_sbc__slash_PKA_sbo_12_sbc__cplx [geometry]
   rate = k1 * AMPAR_memb_slash_A831_star__B831_star_845_star_ * PKA_slash_PKA_minus_active - k2 * PKA_slash_PKA_minus_active_slash_PKA_sbo_12_sbc__slash_PKA_sbo_12_sbc__cplx
   with k1 = 3.99989e-17 litre^2 10^-6 mole^-1 second^-1, k2 = 2.16e-15 litre second^-1
227. PKA_slash_PKA_minus_active_slash_PKA_sbo_12_sbc__2: PKA_slash_PKA_minus_active_slash_PKA_sbo_12_sbc__slash_PKA_sbo_12_sbc__cplx [geometry] => AMPAR_memb_slash_A835_star_845_star__B835_star_845_star_ [geometry_sbo_1_sbc_] + PKA_slash_PKA_minus_active [geometry]
   rate = k3 * PKA_slash_PKA_minus_active_slash_PKA_sbo_12_sbc__slash_PKA_sbo_12_sbc__cplx
   with k3 = 5.4e-16 litre second^-1
228. PKA_slash_PKA_minus_active_slash_PKA_sbo_13_sbc__1: AMPAR_memb_slash_A831_star_845_star__B831_star_ [geometry_sbo_1_sbc_] + PKA_slash_PKA_minus_active [geometry] <=> PKA_slash_PKA_minus_active_slash_PKA_sbo_13_sbc__slash_PKA_sbo_13_sbc__cplx [geometry]
   rate = k1 * AMPAR_memb_slash_A831_star_845_star__B831_star_ * PKA_slash_PKA_minus_active - k2 * PKA_slash_PKA_minus_active_slash_PKA_sbo_13_sbc__slash_PKA_sbo_13_sbc__cplx
   with k1 = 3.99989e-17 litre^2 10^-6 mole^-1 second^-1, k2 = 2.16e-15 litre second^-1
229. PKA_slash_PKA_minus_active_slash_PKA_sbo_13_sbc__2: PKA_slash_PKA_minus_active_slash_PKA_sbo_13_sbc__slash_PKA_sbo_13_sbc__cplx [geometry] => AMPAR_memb_slash_A835_star_845_star__B835_star_845_star_ [geometry_sbo_1_sbc_] + PKA_slash_PKA_minus_active [geometry]
   rate = k3 * PKA_slash_PKA_minus_active_slash_PKA_sbo_13_sbc__slash_PKA_sbo_13_sbc__cplx
   with k3 = 5.4e-16 litre second^-1
230. PKA_slash_PKA_minus_active_slash_PKA_sbo_14_sbc__1: AMPAR_memb_slash_A831_star__B831_star_ [geometry_sbo_1_sbc_] + PKA_slash_PKA_minus_active [geometry] <=> PKA_slash_PKA_minus_active_slash_PKA_sbo_14_sbc__slash_PKA_sbo_14_sbc__cplx [geometry]
   rate = k1 * AMPAR_memb_slash_A831_star__B831_star_ * PKA_slash_PKA_minus_active - k2 * PKA_slash_PKA_minus_active_slash_PKA_sbo_14_sbc__slash_PKA_sbo_14_sbc__cplx
   with k1 = 3.99989e-17 litre^2 10^-6 mole^-1 second^-1, k2 = 2.16e-15 litre second^-1
231. PKA_slash_PKA_minus_active_slash_PKA_sbo_14_sbc__2: PKA_slash_PKA_minus_active_slash_PKA_sbo_14_sbc__slash_PKA_sbo_14_sbc__cplx [geometry] => AMPAR_memb_slash_A831_star__B831_star_845_star_ [geometry_sbo_1_sbc_] + PKA_slash_PKA_minus_active [geometry]
   rate = k3 * PKA_slash_PKA_minus_active_slash_PKA_sbo_14_sbc__slash_PKA_sbo_14_sbc__cplx
   with k3 = 5.4e-16 litre second^-1
232. PKA_slash_PKA_minus_active_slash_PKA_sbo_15_sbc__1: AMPAR_memb_slash_A831_star__B831_star_ [geometry_sbo_1_sbc_] + PKA_slash_PKA_minus_active [geometry] <=> PKA_slash_PKA_minus_active_slash_PKA_sbo_15_sbc__slash_PKA_sbo_15_sbc__cplx [geometry]
   rate = k1 * AMPAR_memb_slash_A831_star__B831_star_ * PKA_slash_PKA_minus_active - k2 * PKA_slash_PKA_minus_active_slash_PKA_sbo_15_sbc__slash_PKA_sbo_15_sbc__cplx
   with k1 = 3.99989e-17 litre^2 10^-6 mole^-1 second^-1, k2 = 2.16e-15 litre second^-1
233. PKA_slash_PKA_minus_active_slash_PKA_sbo_15_sbc__2: PKA_slash_PKA_minus_active_slash_PKA_sbo_15_sbc__slash_PKA_sbo_15_sbc__cplx [geometry] => AMPAR_memb_slash_A831_star_845_star__B831_star_ [geometry_sbo_1_sbc_] + PKA_slash_PKA_minus_active [geometry]
   rate = k3 * PKA_slash_PKA_minus_active_slash_PKA_sbo_15_sbc__slash_PKA_sbo_15_sbc__cplx
   with k3 = 5.4e-16 litre second^-1
234. AC_slash_AC1_minus_CaM_slash_kenz: AC_slash_ATP [geometry] => cAMP [geometry]
   modifier: AC_slash_AC1_minus_CaM [geometry] (raises the rate)
   rate = kcat * AC_slash_AC1_minus_CaM * AC_slash_ATP / (Km + AC_slash_ATP)
   with kcat = 4.05e-16 litre second^-1, Km = 299.998 litre^-1 10^-6 mole
   17 Feb 2005 Halved Vmax as the amount of enzyme has been doubled to get an integer value in the spine. 18 Feb 2005. Updated Km from BRENDA: EC No 4.6.1.1 Rat Km: 0.95 mM Turnover 12/sec. Human Km: 0.3 mM 12 umol/min/mg for mammalia, turnover is 12/sec See PMID 8663304 by Dessauer and Gilman JBC 271 1996 Unfortunately turnover range is from 34 down to 0.1 in different studies, according to BRENDA.
235. AC_slash_AC2_star__slash_kenz: AC_slash_ATP [geometry] => cAMP [geometry]
   modifier: AC_slash_AC2_star_ [geometry] (raises the rate)
   rate = kcat * AC_slash_AC2_star_ * AC_slash_ATP / (Km + AC_slash_ATP)
   with kcat = 1.8e-16 litre second^-1, Km = 300.002 litre^-1 10^-6 mole
   Reduced Km to match expt data for basal activation of AC2 by PKC. Now k1 = 2.9e-6, k2 = 72, k3 = 18 18 Feb: Raised Km to 300 based on BRENDA data. Unlikely to make much difference, given the vast amount of ATP.
236. AC_slash_cAMP_minus_PDE_slash_PDE_1: cAMP [geometry] + AC_slash_cAMP_minus_PDE [geometry] <=> AC_slash_cAMP_minus_PDE_slash_PDE_slash_PDE_cplx [geometry]
   rate = k1 * cAMP * AC_slash_cAMP_minus_PDE - k2 * AC_slash_cAMP_minus_PDE_slash_PDE_slash_PDE_cplx
   with k1 = 2.26802e-16 litre^2 10^-6 mole^-1 second^-1, k2 = 3.6e-15 litre second^-1
   Best rates are from Conti et al Biochem 34 7979-7987 1995. Though these are for the Sertoli cell form, it looks like they carry nicely into alternatively spliced brain form. See Sette et al JBC 269:28 18271-18274 Km ~2 uM, Vmax est ~ 10 umol/min/mg for pure form. Brain protein is 93 kD but this was 67. So k3 ~10, k2 ~40, k1 ~4.2e-6
237. AC_slash_cAMP_minus_PDE_slash_PDE_2: AC_slash_cAMP_minus_PDE_slash_PDE_slash_PDE_cplx [geometry] => AC_slash_AMP [geometry] + AC_slash_cAMP_minus_PDE [geometry]
   rate = k3 * AC_slash_cAMP_minus_PDE_slash_PDE_slash_PDE_cplx
   with k3 = 9e-16 litre second^-1
238. AC_slash_cAMP_minus_PDE_star__slash_PDE_star__1: cAMP [geometry] + AC_slash_cAMP_minus_PDE_star_ [geometry] <=> AC_slash_cAMP_minus_PDE_star__slash_PDE_star__slash_PDE_star__cplx [geometry]
   rate = k1 * cAMP * AC_slash_cAMP_minus_PDE_star_ - k2 * AC_slash_cAMP_minus_PDE_star__slash_PDE_star__slash_PDE_star__cplx
   with k1 = 4.53598e-16 litre^2 10^-6 mole^-1 second^-1, k2 = 7.2e-15 litre second^-1
   This form has about twice the activity of the unphosphorylated form. See Sette et al JBC 269:28 18271-18274 1994. We\'ll ignore cGMP effects for now.
239. AC_slash_cAMP_minus_PDE_star__slash_PDE_star__2: AC_slash_cAMP_minus_PDE_star__slash_PDE_star__slash_PDE_star__cplx [geometry] => AC_slash_AMP [geometry] + AC_slash_cAMP_minus_PDE_star_ [geometry]
   rate = k3 * AC_slash_cAMP_minus_PDE_star__slash_PDE_star__slash_PDE_star__cplx
   with k3 = 1.8e-15 litre second^-1
240. AC_slash_PDE1_slash_PDE1_1: cAMP [geometry] + AC_slash_PDE1 [geometry] <=> AC_slash_PDE1_slash_PDE1_slash_PDE1_cplx [geometry]
   rate = k1 * cAMP * AC_slash_PDE1 - k2 * AC_slash_PDE1_slash_PDE1_slash_PDE1_cplx
   with k1 = 1.89001e-17 litre^2 10^-6 mole^-1 second^-1, k2 = 6.003e-16 litre second^-1
   Rate is 1/6 of the CaM stim form. We\'ll just reduce all lf k1, k2, k3 so that the Vmax goes down 1/6.
241. AC_slash_PDE1_slash_PDE1_2: AC_slash_PDE1_slash_PDE1_slash_PDE1_cplx [geometry] => AC_slash_AMP [geometry] + AC_slash_PDE1 [geometry]
   rate = k3 * AC_slash_PDE1_slash_PDE1_slash_PDE1_cplx
   with k3 = 1.5003e-16 litre second^-1
242. AC_slash_CaM_dot_PDE1_slash_CaM_dot_PDE1_1: cAMP [geometry] + AC_slash_CaM_dot_PDE1 [geometry] <=> AC_slash_CaM_dot_PDE1_slash_CaM_dot_PDE1_slash_CaM_dot_PDE1_cplx [geometry]
   rate = k1 * cAMP * AC_slash_CaM_dot_PDE1 - k2 * AC_slash_CaM_dot_PDE1_slash_CaM_dot_PDE1_slash_CaM_dot_PDE1_cplx
   with k1 = 1.13398e-16 litre^2 10^-6 mole^-1 second^-1, k2 = 3.6e-15 litre second^-1
   Max activity ~10umol/min/mg in presence of lots of CaM. Affinity is low, 40 uM. k3 = 10, k2 = 40, k1 = (50/40) / 6e5.
243. AC_slash_CaM_dot_PDE1_slash_CaM_dot_PDE1_2: AC_slash_CaM_dot_PDE1_slash_CaM_dot_PDE1_slash_CaM_dot_PDE1_cplx [geometry] => AC_slash_AMP [geometry] + AC_slash_CaM_dot_PDE1 [geometry]
   rate = k3 * AC_slash_CaM_dot_PDE1_slash_CaM_dot_PDE1_slash_CaM_dot_PDE1_cplx
   with k3 = 9e-16 litre second^-1
244. PP1_PSD_slash_PP1_minus_active_PSD_slash_PP1_1: AMPAR_memb_slash_A845_star__B845_star_ [geometry_sbo_1_sbc_] + PP1_PSD_slash_PP1_minus_active_PSD [geometry_sbo_1_sbc_] <=> PP1_PSD_slash_PP1_minus_active_PSD_slash_PP1_slash_PP1_cplx [geometry_sbo_1_sbc_]
   rate = k1 * AMPAR_memb_slash_A845_star__B845_star_ * PP1_PSD_slash_PP1_minus_active_PSD - k2 * PP1_PSD_slash_PP1_minus_active_PSD_slash_PP1_slash_PP1_cplx
   with k1 = 8.7498e-18 litre^2 10^-6 mole^-1 second^-1, k2 = 6.8e-18 litre second^-1
245. PP1_PSD_slash_PP1_minus_active_PSD_slash_PP1_2: PP1_PSD_slash_PP1_minus_active_PSD_slash_PP1_slash_PP1_cplx [geometry_sbo_1_sbc_] => AMPAR_memb_slash_A_B845_star_ [geometry_sbo_1_sbc_] + PP1_PSD_slash_PP1_minus_active_PSD [geometry_sbo_1_sbc_]
   rate = k3 * PP1_PSD_slash_PP1_minus_active_PSD_slash_PP1_slash_PP1_cplx
   with k3 = 1.7e-18 litre second^-1
246. PP1_PSD_slash_PP1_minus_active_PSD_slash_PP1_sbo_1_sbc__1: AMPAR_memb_slash_A845_star__B845_star_ [geometry_sbo_1_sbc_] + PP1_PSD_slash_PP1_minus_active_PSD [geometry_sbo_1_sbc_] <=> PP1_PSD_slash_PP1_minus_active_PSD_slash_PP1_sbo_1_sbc__slash_PP1_sbo_1_sbc__cplx [geometry_sbo_1_sbc_]
   rate = k1 * AMPAR_memb_slash_A845_star__B845_star_ * PP1_PSD_slash_PP1_minus_active_PSD - k2 * PP1_PSD_slash_PP1_minus_active_PSD_slash_PP1_sbo_1_sbc__slash_PP1_sbo_1_sbc__cplx
   with k1 = 8.7498e-18 litre^2 10^-6 mole^-1 second^-1, k2 = 6.8e-18 litre second^-1
247. PP1_PSD_slash_PP1_minus_active_PSD_slash_PP1_sbo_1_sbc__2: PP1_PSD_slash_PP1_minus_active_PSD_slash_PP1_sbo_1_sbc__slash_PP1_sbo_1_sbc__cplx [geometry_sbo_1_sbc_] => AMPAR_memb_slash_A845_star__B [geometry_sbo_1_sbc_] + PP1_PSD_slash_PP1_minus_active_PSD [geometry_sbo_1_sbc_]
   rate = k3 * PP1_PSD_slash_PP1_minus_active_PSD_slash_PP1_sbo_1_sbc__slash_PP1_sbo_1_sbc__cplx
   with k3 = 1.7e-18 litre second^-1
248. PP1_PSD_slash_PP1_minus_active_PSD_slash_PP1_sbo_2_sbc__1: AMPAR_memb_slash_A845_star__B [geometry_sbo_1_sbc_] + PP1_PSD_slash_PP1_minus_active_PSD [geometry_sbo_1_sbc_] <=> PP1_PSD_slash_PP1_minus_active_PSD_slash_PP1_sbo_2_sbc__slash_PP1_sbo_2_sbc__cplx [geometry_sbo_1_sbc_]
   rate = k1 * AMPAR_memb_slash_A845_star__B * PP1_PSD_slash_PP1_minus_active_PSD - k2 * PP1_PSD_slash_PP1_minus_active_PSD_slash_PP1_sbo_2_sbc__slash_PP1_sbo_2_sbc__cplx
   with k1 = 8.7498e-18 litre^2 10^-6 mole^-1 second^-1, k2 = 6.8e-18 litre second^-1
249. PP1_PSD_slash_PP1_minus_active_PSD_slash_PP1_sbo_2_sbc__2: PP1_PSD_slash_PP1_minus_active_PSD_slash_PP1_sbo_2_sbc__slash_PP1_sbo_2_sbc__cplx [geometry_sbo_1_sbc_] => AMPAR_memb_slash_A_B [geometry_sbo_1_sbc_] + PP1_PSD_slash_PP1_minus_active_PSD [geometry_sbo_1_sbc_]
   rate = k3 * PP1_PSD_slash_PP1_minus_active_PSD_slash_PP1_sbo_2_sbc__slash_PP1_sbo_2_sbc__cplx
   with k3 = 1.7e-18 litre second^-1
250. PP1_PSD_slash_PP1_minus_active_PSD_slash_PP1_sbo_3_sbc__1: AMPAR_memb_slash_A_B845_star_ [geometry_sbo_1_sbc_] + PP1_PSD_slash_PP1_minus_active_PSD [geometry_sbo_1_sbc_] <=> PP1_PSD_slash_PP1_minus_active_PSD_slash_PP1_sbo_3_sbc__slash_PP1_sbo_3_sbc__cplx [geometry_sbo_1_sbc_]
   rate = k1 * AMPAR_memb_slash_A_B845_star_ * PP1_PSD_slash_PP1_minus_active_PSD - k2 * PP1_PSD_slash_PP1_minus_active_PSD_slash_PP1_sbo_3_sbc__slash_PP1_sbo_3_sbc__cplx
   with k1 = 8.7498e-18 litre^2 10^-6 mole^-1 second^-1, k2 = 6.8e-18 litre second^-1
251. PP1_PSD_slash_PP1_minus_active_PSD_slash_PP1_sbo_3_sbc__2: PP1_PSD_slash_PP1_minus_active_PSD_slash_PP1_sbo_3_sbc__slash_PP1_sbo_3_sbc__cplx [geometry_sbo_1_sbc_] => AMPAR_memb_slash_A_B [geometry_sbo_1_sbc_] + PP1_PSD_slash_PP1_minus_active_PSD [geometry_sbo_1_sbc_]
   rate = k3 * PP1_PSD_slash_PP1_minus_active_PSD_slash_PP1_sbo_3_sbc__slash_PP1_sbo_3_sbc__cplx
   with k3 = 1.7e-18 litre second^-1
252. PP1_PSD_slash_PP1_minus_active_PSD_slash_PP1_sbo_4_sbc__1: AMPAR_memb_slash_A831_star_845_star__B845_star_ [geometry_sbo_1_sbc_] + PP1_PSD_slash_PP1_minus_active_PSD [geometry_sbo_1_sbc_] <=> PP1_PSD_slash_PP1_minus_active_PSD_slash_PP1_sbo_4_sbc__slash_PP1_sbo_4_sbc__cplx [geometry_sbo_1_sbc_]
   rate = k1 * AMPAR_memb_slash_A831_star_845_star__B845_star_ * PP1_PSD_slash_PP1_minus_active_PSD - k2 * PP1_PSD_slash_PP1_minus_active_PSD_slash_PP1_sbo_4_sbc__slash_PP1_sbo_4_sbc__cplx
   with k1 = 8.7498e-18 litre^2 10^-6 mole^-1 second^-1, k2 = 6.8e-18 litre second^-1
253. PP1_PSD_slash_PP1_minus_active_PSD_slash_PP1_sbo_4_sbc__2: PP1_PSD_slash_PP1_minus_active_PSD_slash_PP1_sbo_4_sbc__slash_PP1_sbo_4_sbc__cplx [geometry_sbo_1_sbc_] => AMPAR_memb_slash_A831_star__B845_star_ [geometry_sbo_1_sbc_] + PP1_PSD_slash_PP1_minus_active_PSD [geometry_sbo_1_sbc_]
   rate = k3 * PP1_PSD_slash_PP1_minus_active_PSD_slash_PP1_sbo_4_sbc__slash_PP1_sbo_4_sbc__cplx
   with k3 = 1.7e-18 litre second^-1
254. PP1_PSD_slash_PP1_minus_active_PSD_slash_PP1_sbo_5_sbc__1: AMPAR_memb_slash_A831_star_845_star__B845_star_ [geometry_sbo_1_sbc_] + PP1_PSD_slash_PP1_minus_active_PSD [geometry_sbo_1_sbc_] <=> PP1_PSD_slash_PP1_minus_active_PSD_slash_PP1_sbo_5_sbc__slash_PP1_sbo_5_sbc__cplx [geometry_sbo_1_sbc_]
   rate = k1 * AMPAR_memb_slash_A831_star_845_star__B845_star_ * PP1_PSD_slash_PP1_minus_active_PSD - k2 * PP1_PSD_slash_PP1_minus_active_PSD_slash_PP1_sbo_5_sbc__slash_PP1_sbo_5_sbc__cplx
   with k1 = 8.7498e-18 litre^2 10^-6 mole^-1 second^-1, k2 = 6.8e-18 litre second^-1
255. PP1_PSD_slash_PP1_minus_active_PSD_slash_PP1_sbo_5_sbc__2: PP1_PSD_slash_PP1_minus_active_PSD_slash_PP1_sbo_5_sbc__slash_PP1_sbo_5_sbc__cplx [geometry_sbo_1_sbc_] => AMPAR_memb_slash_A831_star_845_star__B [geometry_sbo_1_sbc_] + PP1_PSD_slash_PP1_minus_active_PSD [geometry_sbo_1_sbc_]
   rate = k3 * PP1_PSD_slash_PP1_minus_active_PSD_slash_PP1_sbo_5_sbc__slash_PP1_sbo_5_sbc__cplx
   with k3 = 1.7e-18 litre second^-1
256. PP1_PSD_slash_PP1_minus_active_PSD_slash_PP1_sbo_6_sbc__1: AMPAR_memb_slash_A831_star__B845_star_ [geometry_sbo_1_sbc_] + PP1_PSD_slash_PP1_minus_active_PSD [geometry_sbo_1_sbc_] <=> PP1_PSD_slash_PP1_minus_active_PSD_slash_PP1_sbo_6_sbc__slash_PP1_sbo_6_sbc__cplx [geometry_sbo_1_sbc_]
   rate = k1 * AMPAR_memb_slash_A831_star__B845_star_ * PP1_PSD_slash_PP1_minus_active_PSD - k2 * PP1_PSD_slash_PP1_minus_active_PSD_slash_PP1_sbo_6_sbc__slash_PP1_sbo_6_sbc__cplx
   with k1 = 8.7498e-18 litre^2 10^-6 mole^-1 second^-1, k2 = 6.8e-18 litre second^-1
257. PP1_PSD_slash_PP1_minus_active_PSD_slash_PP1_sbo_6_sbc__2: PP1_PSD_slash_PP1_minus_active_PSD_slash_PP1_sbo_6_sbc__slash_PP1_sbo_6_sbc__cplx [geometry_sbo_1_sbc_] => AMPAR_memb_slash_A831_star__B [geometry_sbo_1_sbc_] + PP1_PSD_slash_PP1_minus_active_PSD [geometry_sbo_1_sbc_]
   rate = k3 * PP1_PSD_slash_PP1_minus_active_PSD_slash_PP1_sbo_6_sbc__slash_PP1_sbo_6_sbc__cplx
   with k3 = 1.7e-18 litre second^-1
258. PP1_PSD_slash_PP1_minus_active_PSD_slash_PP1_sbo_7_sbc__1: AMPAR_memb_slash_A831_star_845_star__B [geometry_sbo_1_sbc_] + PP1_PSD_slash_PP1_minus_active_PSD [geometry_sbo_1_sbc_] <=> PP1_PSD_slash_PP1_minus_active_PSD_slash_PP1_sbo_7_sbc__slash_PP1_sbo_7_sbc__cplx [geometry_sbo_1_sbc_]
   rate = k1 * AMPAR_memb_slash_A831_star_845_star__B * PP1_PSD_slash_PP1_minus_active_PSD - k2 * PP1_PSD_slash_PP1_minus_active_PSD_slash_PP1_sbo_7_sbc__slash_PP1_sbo_7_sbc__cplx
   with k1 = 8.7498e-18 litre^2 10^-6 mole^-1 second^-1, k2 = 6.8e-18 litre second^-1
259. PP1_PSD_slash_PP1_minus_active_PSD_slash_PP1_sbo_7_sbc__2: PP1_PSD_slash_PP1_minus_active_PSD_slash_PP1_sbo_7_sbc__slash_PP1_sbo_7_sbc__cplx [geometry_sbo_1_sbc_] => AMPAR_memb_slash_A831_star__B [geometry_sbo_1_sbc_] + PP1_PSD_slash_PP1_minus_active_PSD [geometry_sbo_1_sbc_]
   rate = k3 * PP1_PSD_slash_PP1_minus_active_PSD_slash_PP1_sbo_7_sbc__slash_PP1_sbo_7_sbc__cplx
   with k3 = 1.7e-18 litre second^-1
260. PP1_PSD_slash_PP1_minus_active_PSD_slash_PP1_sbo_8_sbc__1: AMPAR_memb_slash_A831_star_845_star__B845_star_ [geometry_sbo_1_sbc_] + PP1_PSD_slash_PP1_minus_active_PSD [geometry_sbo_1_sbc_] <=> PP1_PSD_slash_PP1_minus_active_PSD_slash_PP1_sbo_8_sbc__slash_PP1_sbo_8_sbc__cplx [geometry_sbo_1_sbc_]
   rate = k1 * AMPAR_memb_slash_A831_star_845_star__B845_star_ * PP1_PSD_slash_PP1_minus_active_PSD - k2 * PP1_PSD_slash_PP1_minus_active_PSD_slash_PP1_sbo_8_sbc__slash_PP1_sbo_8_sbc__cplx
   with k1 = 8.7498e-18 litre^2 10^-6 mole^-1 second^-1, k2 = 1.4e-17 litre second^-1
261. PP1_PSD_slash_PP1_minus_active_PSD_slash_PP1_sbo_8_sbc__2: PP1_PSD_slash_PP1_minus_active_PSD_slash_PP1_sbo_8_sbc__slash_PP1_sbo_8_sbc__cplx [geometry_sbo_1_sbc_] => AMPAR_memb_slash_A845_star__B845_star_ [geometry_sbo_1_sbc_] + PP1_PSD_slash_PP1_minus_active_PSD [geometry_sbo_1_sbc_]
   rate = k3 * PP1_PSD_slash_PP1_minus_active_PSD_slash_PP1_sbo_8_sbc__slash_PP1_sbo_8_sbc__cplx
   with k3 = 3.5e-18 litre second^-1
262. PP1_PSD_slash_PP1_minus_active_PSD_slash_PP1_sbo_9_sbc__1: AMPAR_memb_slash_A831_star__B845_star_ [geometry_sbo_1_sbc_] + PP1_PSD_slash_PP1_minus_active_PSD [geometry_sbo_1_sbc_] <=> PP1_PSD_slash_PP1_minus_active_PSD_slash_PP1_sbo_9_sbc__slash_PP1_sbo_9_sbc__cplx [geometry_sbo_1_sbc_]
   rate = k1 * AMPAR_memb_slash_A831_star__B845_star_ * PP1_PSD_slash_PP1_minus_active_PSD - k2 * PP1_PSD_slash_PP1_minus_active_PSD_slash_PP1_sbo_9_sbc__slash_PP1_sbo_9_sbc__cplx
   with k1 = 8.7498e-18 litre^2 10^-6 mole^-1 second^-1, k2 = 1.4e-17 litre second^-1
263. PP1_PSD_slash_PP1_minus_active_PSD_slash_PP1_sbo_9_sbc__2: PP1_PSD_slash_PP1_minus_active_PSD_slash_PP1_sbo_9_sbc__slash_PP1_sbo_9_sbc__cplx [geometry_sbo_1_sbc_] => AMPAR_memb_slash_A_B845_star_ [geometry_sbo_1_sbc_] + PP1_PSD_slash_PP1_minus_active_PSD [geometry_sbo_1_sbc_]
   rate = k3 * PP1_PSD_slash_PP1_minus_active_PSD_slash_PP1_sbo_9_sbc__slash_PP1_sbo_9_sbc__cplx
   with k3 = 3.5e-18 litre second^-1
264. PP1_PSD_slash_PP1_minus_active_PSD_slash_PP1_sbo_10_sbc__1: AMPAR_memb_slash_A831_star_845_star__B [geometry_sbo_1_sbc_] + PP1_PSD_slash_PP1_minus_active_PSD [geometry_sbo_1_sbc_] <=> PP1_PSD_slash_PP1_minus_active_PSD_slash_PP1_sbo_10_sbc__slash_PP1_sbo_10_sbc__cplx [geometry_sbo_1_sbc_]
   rate = k1 * AMPAR_memb_slash_A831_star_845_star__B * PP1_PSD_slash_PP1_minus_active_PSD - k2 * PP1_PSD_slash_PP1_minus_active_PSD_slash_PP1_sbo_10_sbc__slash_PP1_sbo_10_sbc__cplx
   with k1 = 8.7498e-18 litre^2 10^-6 mole^-1 second^-1, k2 = 1.4e-17 litre second^-1
265. PP1_PSD_slash_PP1_minus_active_PSD_slash_PP1_sbo_10_sbc__2: PP1_PSD_slash_PP1_minus_active_PSD_slash_PP1_sbo_10_sbc__slash_PP1_sbo_10_sbc__cplx [geometry_sbo_1_sbc_] => AMPAR_memb_slash_A845_star__B [geometry_sbo_1_sbc_] + PP1_PSD_slash_PP1_minus_active_PSD [geometry_sbo_1_sbc_]
   rate = k3 * PP1_PSD_slash_PP1_minus_active_PSD_slash_PP1_sbo_10_sbc__slash_PP1_sbo_10_sbc__cplx
   with k3 = 3.5e-18 litre second^-1
266. PP1_PSD_slash_PP1_minus_active_PSD_slash_PP1_sbo_11_sbc__1: AMPAR_memb_slash_A831_star__B [geometry_sbo_1_sbc_] + PP1_PSD_slash_PP1_minus_active_PSD [geometry_sbo_1_sbc_] <=> PP1_PSD_slash_PP1_minus_active_PSD_slash_PP1_sbo_11_sbc__slash_PP1_sbo_11_sbc__cplx [geometry_sbo_1_sbc_]
   rate = k1 * AMPAR_memb_slash_A831_star__B * PP1_PSD_slash_PP1_minus_active_PSD - k2 * PP1_PSD_slash_PP1_minus_active_PSD_slash_PP1_sbo_11_sbc__slash_PP1_sbo_11_sbc__cplx
   with k1 = 8.7498e-18 litre^2 10^-6 mole^-1 second^-1, k2 = 1.4e-17 litre second^-1
267. PP1_PSD_slash_PP1_minus_active_PSD_slash_PP1_sbo_11_sbc__2: PP1_PSD_slash_PP1_minus_active_PSD_slash_PP1_sbo_11_sbc__slash_PP1_sbo_11_sbc__cplx [geometry_sbo_1_sbc_] => AMPAR_memb_slash_A_B [geometry_sbo_1_sbc_] + PP1_PSD_slash_PP1_minus_active_PSD [geometry_sbo_1_sbc_]
   rate = k3 * PP1_PSD_slash_PP1_minus_active_PSD_slash_PP1_sbo_11_sbc__slash_PP1_sbo_11_sbc__cplx
   with k3 = 3.5e-18 litre second^-1
268. PP1_PSD_slash_PP1_minus_active_PSD_slash_PP1_sbo_12_sbc__1: AMPAR_memb_slash_A845_star__B831_star_845_star_ [geometry_sbo_1_sbc_] + PP1_PSD_slash_PP1_minus_active_PSD [geometry_sbo_1_sbc_] <=> PP1_PSD_slash_PP1_minus_active_PSD_slash_PP1_sbo_12_sbc__slash_PP1_sbo_12_sbc__cplx [geometry_sbo_1_sbc_]
   rate = k1 * AMPAR_memb_slash_A845_star__B831_star_845_star_ * PP1_PSD_slash_PP1_minus_active_PSD - k2 * PP1_PSD_slash_PP1_minus_active_PSD_slash_PP1_sbo_12_sbc__slash_PP1_sbo_12_sbc__cplx
   with k1 = 8.7498e-18 litre^2 10^-6 mole^-1 second^-1, k2 = 6.8e-18 litre second^-1
269. PP1_PSD_slash_PP1_minus_active_PSD_slash_PP1_sbo_12_sbc__2: PP1_PSD_slash_PP1_minus_active_PSD_slash_PP1_sbo_12_sbc__slash_PP1_sbo_12_sbc__cplx [geometry_sbo_1_sbc_] => AMPAR_memb_slash_A_B831_star_845_star_ [geometry_sbo_1_sbc_] + PP1_PSD_slash_PP1_minus_active_PSD [geometry_sbo_1_sbc_]
   rate = k3 * PP1_PSD_slash_PP1_minus_active_PSD_slash_PP1_sbo_12_sbc__slash_PP1_sbo_12_sbc__cplx
   with k3 = 1.7e-18 litre second^-1